iEC1364_W: Alternate Carbon and Nitrogen source, Amines and Polyamines Metabolism
Organism: Escherichia coli W
1 reaction and 1 gene.
The model file names no subsystems; reactions are grouped by the subsystem or pathway that their identifiers have in BiGG, VMH, KEGG or MetaCyc, so a group may be only a fragment of its pathway.

1. Betaine-aldehyde dehydrogenase (BETALDHy), EC 1.2.1.8
   Betaine aldehyde + H2O + NADP+ → Glycine betaine + 2 H+ + NADPH  (cytosol)
   Genes: betB [ECW_m0386]